Caption: The presence of extracellular arginine enhances arginine uptake by binding to the SPS-sensor, leading to the endoproteolytic activation of transcription factor Stp2. The active form of Stp2 efficiently targets to the nucleus and binds the UASaa in the promoter of genes encoding amino acid permeases (AAP). Amino acid permeases are cotranslationally inserted into the membrane of the ER, and transported to the plasma membrane (PM, arrow) via the secretory pathway, a process that requires the ER membrane-localized chaperone Csh3. The increased functional expression of amino acid permeases (Aap) lead to an enhanced capacity to take up arginine. Intracellular arginine is catabolized by arginase (Car1) yielding ornithine and urea. Urea is further degraded by the urea amidolyase (Dur1,2) generating CO2 and NH3. Ornithine is further catabolized to proline in the cytoplasm in a series of enzymatic reactions starting with the ornithine aminotransferase (Car2). Proline is transported into the mitochondria where it is catabolized by Put1 and Put2 forming glutamate. These reactions generate the reduced electron carriers FADH2 and NADH,H+, respectively. Glutamate is oxidized by glutamate dehydrogenase (Gdh2) forming α-ketoglutarate in a reaction that liberates NH3 and generates NADH,H+. α-ketoglutarate feeds directly into the mitochondrial-localized TCA cycle. The reduced electron carriers generated by proline, glutamate and TCA cycle metabolic events are oxidized in reactions coupled to the generation ATP by mitochondrial oxidative phosphorylation. The elevated levels of ATP in the cytoplasm activate the adenyl cyclase (Cyr1) in a Ras1-dependent manner, which activates the downstream protein kinase A (PKA) signaling pathway and the effector transcription factor Efg1. The active phosphorylated form of Efg1 binds the UASEfg1 in the promoter of hyphal specific genes (HSG), thereby inducing yeast-to-hyphal morphogenesis. The catabolism of arginine via the proline pathway induces hyphal growth more rapidly (FAST) than the Dur1,2 generated CO2 (slow). Mitochondrial activity is repressed in the presence of high glucose.
Paper: Mitochondrial proline catabolism activates Ras1/cAMP/PKA-induced filamentation in Candida albicans. Fitz Gerald S. Silao, et al. PLoS Genet. 2019 Feb;15(2):e1007976. PMC6386415, F7
Pathway figure: Mitochondrial proline catabolism activates Ras1/cAMP/PKA-induced filamentation in Candida albicans
